BREAKFIELD_ADJUSTED_XXX-MIR850X2
Arabidopsis thaliana, PlantGSEA

Predicted and Adjusted targets of ath-miR850-star according to Breakfield et al., Genome Research 2011.

Collection: other

Genes (17):
AT1G23710, AT1G22480, SPL14, UBC35, HSD2, AT2G45700, AT5G50370, KCS2, AT1G60200, AT3G23190, VPS22, mtLPD2, AT5G55720, AT4G24730, APX6, RABA1e, AT5G56452
